Glycerophospholipid metabolism in Cupriavidus taiwanensis (strain DSM 17343 / BCRC 17206 / CCUG 44338 / CIP 107171 / LMG 19424 / R1) (Ralstonia taiwanensis (strain LMG 19424))

Class: Membrane lipid metabolism

Member: Glycerol-3-phosphate dehydrogenase [NAD(P)+], gene gpsA (RALTA_A0280), UniProt B2AGQ1, EC 1.1.1.94
  dihydroxyacetone phosphate + NADH + H(+) => sn-glycerol 3-phosphate + NAD(+) [RHEA:11092]
  dihydroxyacetone phosphate + NADPH + H(+) => sn-glycerol 3-phosphate + NADP(+) [RHEA:11096]
  Location: Cytoplasm
  Evidence for the pathway: by sequence model
